pax3b (ZFIN:ZDB-GENE-080917-53)
Organism: Danio rerio
Type: Gene Ontology causal activity model

Annotated activities:
- pax3b acts causally upstream of or within branchiomeric skeletal muscle development [mutant phenotype: PMID 23760954]